MAD2L1BP (MAD2L1 binding protein)
Signalling relations curated in SPIKE. Organism: Homo sapiens.

Upstream: ATM regulates (effect not stated) MAD2L1BP by phosphorylation [Matsuoka 2007, PMID 17525332]
Interacts with: TRIP13 (IP) [PMID 16169070, 16189514]; RIF1 (Y2H) [PMID 17145710]; SETDB1 (IP) [PMID 16169070]; KRT15 (IP) [PMID 16189514]; IGSF21 (Y2H) [PMID 16169070, 17145710]; KAT5 (IP) [PMID 16169070]; LRIF1 (Y2H) [PMID 16169070]; PTN (IP) [PMID 16169070, 16713569]; CCR5 (Y2H) [PMID 17145710]; MAD2L1 (IP) [PMID 16189514]; CEP126 (Y2H) [PMID 16169070, 17145710]; EEF1A1 (IP) [PMID 16169070]; TP53 (IP) [PMID 16169070, 16713569]